3 reactions in ModelSEED biochemistry, ordered through shared intermediates.

1. terpentedienyl-diphosphate lyase (decyclizing) (rxn16560): Geranylgeranyl diphosphate => Terpentedienyl diphosphate. EC 5.5.1.15
2. terpentedienyl-diphosphate diphosphate-lyase (terpentetriene-forming) (rxn16528): Terpentedienyl diphosphate => PPi + Terpentetriene. EC 4.2.3.36
3. RXN-9460.c (rxn25584): 3 O2 + Terpentetriene => 4 H+ + terpentecin

The MetaCyc pathway above is terpentecin biosynthesis.
Classes: Antibiotic Biosynthesis; Secondary Metabolite Biosynthesis